Curated chemical-gene interactions, Comparative Toxicogenomics Database
Organism: Mus musculus

The compound results in decreased uptake of protein:
- Trf (PMID 10865941)

Effects on cell and tissue processes:
- the compound inhibits the reaction [Iron, Dietary results in decreased iron ion homeostasis], in Plasma (PMID 31542421)
- the compound inhibits the reaction [Iron, Dietary results in decreased iron ion homeostasis], in Heart (PMID 31542421)
- the compound inhibits the reaction [[Iron, Dietary results in decreased iron ion homeostasis] which results in increased abundance of Iron], in Plasma (PMID 31542421)
- the compound inhibits the reaction [[Iron, Dietary results in decreased iron ion homeostasis] which results in increased abundance of Iron], in Heart (PMID 31542421)
- [the compound co-treated with Acetylcysteine] inhibits the reaction [Iron, Dietary results in decreased regulation of calcium-mediated signaling], in Heart Ventricles, Myocytes, Cardiac, Cells, Cultured (PMID 31542421)

Compound: Deferiprone (MeSH D000077543)
